Target: GCA
Organism: Homo sapiens
Identifier: P28676
Protein name: Grancalcin

Regulation collected from pathway and interaction resources:
hsa-miR-27a targets the mRNA of GCA [miRecords; PMID 19440384]
Binding partners, no direction known: ATXN1 [HPRD, IntAct, SPIKE; PMID 16713569, 32814053]; GCA [HINT, HPRD; PMID 10818361, 10903868, 11717497, 1530588]; LCP1 [HPRD, SPIKE; PMID 10903868, 11279160, 16713569]; MAGEA8 [HuRI, IntAct; PMID 25416956, 29892012, 31515488, 32296183]; SRI [DIP, HINT, HPRD, Lit-BM-17, SPIKE; PMID 18330356, 12804766, 16713569]

Intercellular roles and location: ecm, extracellular, intracellular